Reaction: hydrogencarbonate + hexacosanoyl-CoA + ATP = H(+) + ADP + 2-carboxyhexacosanoyl-CoA + phosphate
Mass and charge balanced.
Compounds:
- hydrogencarbonate (MNXM1094693; chebi:17544), CHO3, charge -1, SMILES [H]OC(=O)[O-]
- hexacosanoyl-CoA (MNXM1103880; chebi:64868), C47H82N7O17P3S, charge -4, SMILES CCCCCCCCCCCCCCCCCCCCCCCCCC(=O)SCCNC(=O)CCNC(=O)[C@H](O)C(C)(C)COP(=O)([O-])OP(=O)([O-])OC[C@H]1O[C@@H](N2C=NC3=C2N=CN=C3N)[C@H](O)[C@@H]1OP(=O)([O-])[O-]
- ATP (MNXM3; chebi:30616), C10H12N5O13P3, charge -4, SMILES NC1=NC=NC2=C1N=CN2[C@@H]1O[C@H](COP(=O)([O-])OP(=O)([O-])OP(=O)([O-])[O-])[C@@H](O)[C@H]1O
- H(+) (MNXM1; mnx:PROTON), H, charge 1, SMILES [H+]
- ADP (MNXM40333; chebi:456216), C10H12N5O10P2, charge -3, SMILES NC1=NC=NC2=C1N=CN2[C@@H]1O[C@H](COP(=O)([O-])OP(=O)([O-])[O-])[C@@H](O)[C@H]1O
- 2-carboxyhexacosanoyl-CoA (MNXM5459; chebi:83578), C48H81N7O19P3S, charge -5, SMILES CCCCCCCCCCCCCCCCCCCCCCCCC(C(=O)[O-])C(=O)SCCNC(=O)CCNC(=O)[C@H](O)C(C)(C)COP(=O)([O-])OP(=O)([O-])OC[C@H]1O[C@@H](N2C=NC3=C2N=CN=C3N)[C@H](O)[C@@H]1OP(=O)([O-])[O-]
- phosphate (MNXM9; chebi:43474), HO4P, charge -2, SMILES [H]OP(=O)([O-])[O-]

The same reaction in each source database:
- MetaCyc: ATP + cerotoyl-CoA + hydrogen carbonate => 2-carboxycerotoyl-CoA + ADP + phosphate + H+
- Rhea: hexacosanoyl-CoA + hydrogencarbonate + ATP = 2-carboxyhexacosanoyl-CoA + ADP + phosphate + H(+)
- ModelSEED: ATP + H2CO3 + cerotoyl-CoA = ADP + Phosphate + H+ + 2-carboxyl-cerotoyl-CoA

Names: propionyl-CoA carboxylase
EC numbers: 6.4.1.3 (propionyl-CoA carboxylase)
Source identifiers: MetaCyc RXN1G-4355, Rhea 43668, ModelSEED rxn48332
MetaNetX MNXR123572
